AI5_BETA (SGD:S000007266)
GO-CAM causal activity model. Organism: Saccharomyces cerevisiae S288C.

Annotated activities:
- AI5_BETA has no recorded molecular function [no data found: GO_REF:0000015]
- AI5_BETA has no recorded biological process [no data found: GO_REF:0000015]
Other statements:
- AI5_BETA (located in mitochondrion) [author statement supported by traceable reference: PMID 9872396]